pleiotrophin
KEGG ortholog K16642
Symbol: PTN

## Functional classification
KEGG Orthology (KO) > Brite Hierarchies > Protein families: signaling and cellular processes > Glycosaminoglycan binding proteins
Glycosaminoglycan binding proteins > Heparan sulfate / Heparin > Growth factors/receptors

## Genes in model organisms
Homo sapiens (human): PTN
Mus musculus (house mouse): Ptn
Rattus norvegicus (rat): Ptn
Danio rerio (zebrafish): ptn

## References
Papadimitriou E et al. Roles of pleiotrophin in tumor growth and angiogenesis. Eur Cytokine Netw 20:180-90 (2009) doi:10.1684/ecn.2009.0172
Stoica GE et al. Identification of anaplastic lymphoma kinase as a receptor for the growth factor pleiotrophin. J Biol Chem 276:16772-9 (2001) doi:10.1074/jbc.M010660200
